MDMB-4en-PINACA
Rattus norvegicus, Comparative Toxicogenomics Database, MeSH C000713090

MDMB-4en-PINACA results in increased expression of protein:
- Casp3 (PMID 36528081)

Effects on cell and tissue processes:
- MDMB-4en-PINACA affects cognition (PMID 36528081)
- MDMB-4en-PINACA affects dopamine metabolic process, in Brain (PMID 36528081)
- [MDMB-4en-PINACA affects dopamine metabolic process] which results in decreased abundance of Dopamine, in Brain (PMID 36528081)
- MDMB-4en-PINACA affects equilibrioception (PMID 36528081)
- MDMB-4en-PINACA affects gamma-aminobutyric acid metabolic process, in Brain (PMID 36528081)
- [MDMB-4en-PINACA affects gamma-aminobutyric acid metabolic process] which results in decreased abundance of gamma-Aminobutyric Acid, in Brain (PMID 36528081)
- MDMB-4en-PINACA results in decreased glutamate metabolic process, in Brain (PMID 36528081)
- [MDMB-4en-PINACA results in decreased glutamate metabolic process] which results in decreased abundance of Glutamic Acid, in Brain (PMID 36528081)
- MDMB-4en-PINACA affects locomotion involved in locomotory behavior (PMID 36528081)
- MDMB-4en-PINACA affects memory (PMID 36528081)
- MDMB-4en-PINACA affects norepinephrine metabolic process, in Brain (PMID 36528081)
- [MDMB-4en-PINACA affects norepinephrine metabolic process] which results in decreased abundance of Norepinephrine, in Brain (PMID 36528081)
- MDMB-4en-PINACA results in decreased response to environmental enrichment (PMID 36528081)
- MDMB-4en-PINACA results in decreased response to heat, in Foot (PMID 36528081)
- MDMB-4en-PINACA affects serotonin metabolic process, in Brain (PMID 36528081)
- [MDMB-4en-PINACA affects serotonin metabolic process] which results in decreased abundance of Serotonin, in Brain (PMID 36528081)
